bromoform
Mus musculus, Comparative Toxicogenomics Database, MeSH C015044

Bromoform results in decreased methylation of promoter:
- Myc (PMID 11099637)

Bromoform results in increased expression of protein:
- Pcna (PMID 11099637)
